MNXR144033: RXN-5482.c

Reaction: UDP-beta-L-rhamnose (MNXM1104675) + NADP(+) (MNXM5) + H2O (WATER) = UDP-alpha-D-glucose (MNXM1364019) + H(+) (MNXM1) + NADPH (MNXM738702)
Mass and charge balanced.

The same reaction in each source database:
- MetaCyc RXN-5482: UDP-alpha-D-glucose + NADPH + H+ => UDP-beta-L-rhamnose + NADP+ + H2O
- ModelSEED rxn24102 (RXN-5482.c): NADPH + H+ + UDP-GLUCOSE = H2O + NADP + UDP-L-rhamnose
- ModelSEED rxn33085 (RXN-5482.c.metaexp.CPD-12575): NADPH + UDP-glucose + H+ = H2O + NADP + UDP-L-rhamnose
